NR1D1
Organism: Homo sapiens
Protein name: Nuclear receptor subfamily 1 group D member 1

Ligands in cell-cell communication lists:
- Heme: listed by MEBOCOST; metabolite nuclear receptor